3-Nitrotyrosine Family: biotransformation pathway (enviPath, EAWAG-BBD)

3-Nitrotyrosine (3-NTyr) is formed in vivo by the reaction of tyrosine with nitrating oxidants, superoxide and nitric acid ([http://www.ncbi.nlm.nih.gov/pubmed/1416975|Beckman et al., 1992]). Formation of reactive nitrogen species is presumed to play a major role in neuron death and the presence of free 3-NTyr is considered a marker for this biochemical event. It has been shown that 3-NTyr exhibits neurotoxicity when injected into rat dopaminergic cells. This neurotoxicity has been linked to the metabolism of 3-NTyr via the concerted action of the aromatic amino acid decarboxylase and monoamine oxidase. 3-Nitrotyramine is structurally similar to 3-NTyr, exhibits the same neurotoxic effects and is formed via decarboxylation of 3-NTyr in rat dopaminergic neuronal cells ([http://www.ncbi.nlm.nih.gov/pubmed/16763020|Blanchard-Fillion et al., 2006]). This decarboxylation has not been observed in microbes. 3-Nitrotyramine can be used as a nitrogen source by cultures of Escherichia coli utilizing a periplasmic amine oxidase (TynA) and cytosolic NAD-linked dehydrogenase (FeaB). The biodegradation pathway involves an initial oxidation to 4-hydroxy-3-nitrophenylacetaldehyde which is further oxidized to 4-hydroxy-3-nitrophenylacetate (Rankin et al., 2008). These E. coli cultures did not grow on 3-NTyr. The metabolism of 3-NTyr in Variovorax paradoxus JS171 and Burkholderia sp. strain JS165 is carried out by deamination and subsequent decarboxylation to the above mentioned 4-hydroxy-3-nitrophenylacetate. Monooxygenase-catalyzed denitration of 4-hydroxy-3-nitrophenylacetate yields homoprotocatechuate, for which bacterial metabolism is well established ([http://www.ncbi.nlm.nih.gov/pubmed/16461647|Nishino and Spain, 2006]).